# [methyl-Co(III) methylamine-specific corrinoid protein]:coenzyme M methyltransferase
KEGG ortholog K14082
Symbol: mtbA
EC: 2.1.1.247

## Reactions catalysed
* Trimethylamine + Coenzyme M <=> 2-(Methylthio)ethanesulfonate + Dimethylamine (R09124)
* Methylamine + Coenzyme M <=> Ammonia + 2-(Methylthio)ethanesulfonate (R09998)
* Dimethylamine + Coenzyme M <=> 2-(Methylthio)ethanesulfonate + Methylamine (R09999)
* Coenzyme M + Methyl-Co(III) corrinoid protein <=> 2-(Methylthio)ethanesulfonate + Co(I) corrinoid protein (R10000)

## Pathways
* Methane metabolism (map00680)
* Metabolic pathways (map01100)
* Microbial metabolism in diverse environments (map01120)
* Carbon metabolism (map01200)

## Modules
* Methanogenesis, methylamine/dimethylamine/trimethylamine => methane (M00563)

## Functional classification
* Enzymes > 2. Transferases > 2.1  Transferring one-carbon groups > 2.1.1  Methyltransferases > 2.1.1.247  [methyl-Co(III) methylamine-specific corrinoid protein]---coenzyme M methyltransferase

## Cross-references
* COG: COG0407

## References
* Harms U and Thauer RK. Methylcobalamin: coenzyme M methyltransferase isoenzymes MtaA and MtbA from Methanosarcina barkeri. Cloning, sequencing and differential transcription of the encoding genes, and functional overexpression of the mtaA gene in Escherichia coli. Eur J Biochem 235:653-9 (1996) PMID:8654414
* Pritchett MA and Metcalf WW. Genetic, physiological and biochemical characterization of multiple methanol methyltransferase isozymes in Methanosarcina acetivorans C2A. Mol Microbiol 56:1183-94 (2005) doi:10.1111/j.1365-2958.2005.04616.x
